A biochemical reaction

[Equation]
(S)-3-Hydroxy-3-methylglutaryl-CoA <=> Acetyl-CoA + Acetoacetate

[Compounds]
Acetyl-CoA (C00024, C23H38N7O17P3S)
Acetoacetate (C00164, C4H6O3)
(S)-3-Hydroxy-3-methylglutaryl-CoA (C00356, C27H44N7O20P3S)

[Substrate-product pairs]
Acetyl-CoA / (S)-3-Hydroxy-3-methylglutaryl-CoA (RC00502)
Acetoacetate / (S)-3-Hydroxy-3-methylglutaryl-CoA (RC00503)

[Pathways]
Valine, leucine and isoleucine degradation (map00280)
Butanoate metabolism (map00650)
Metabolic pathways (map01100)

[Modules]
Leucine degradation, leucine => acetoacetate + acetyl-CoA (M00036)
Ketone body biosynthesis, acetyl-CoA => acetoacetate/3-hydroxybutyrate/acetone (M00088)

The reaction described above: (S)-3-hydroxy-3-methylglutaryl-CoA acetoacetate-lyase (acetyl-CoA-forming)
KEGG reaction R01360

[Enzymes]
hydroxymethylglutaryl-CoA lyase (EC 4.1.3.4)

[Orthologs]
hydroxymethylglutaryl-CoA lyase (HMGCL, hmgL, K01640): human HMGCL, HMGCLL1; Arabidopsis AT2G26800

[Cross-references]
RHEA: 24407
